A KEGG ortholog group

## Functional classification
* KEGG Orthology (KO) > Brite Hierarchies > Protein families: genetic information processing > Ribosome biogenesis
* Enzymes > 5. Isomerases > 5.6  Isomerases altering macromolecular conformation > 5.6.2  Enzymes altering nucleic acid conformation > 5.6.2.7  DEAD-box RNA helicase
* Ribosome biogenesis > Eukaryotic type > Pre-60S particles > Helicases

The ortholog described above: ATP-dependent RNA helicase DDX24/MAK5
KEGG ortholog K14805
Symbol: DDX24, MAK5
EC: 5.6.2.7

## Genes in model organisms
* Homo sapiens (human): DDX24
* Mus musculus (house mouse): Ddx24
* Drosophila melanogaster (fruit fly): CG9143
* Caenorhabditis elegans (nematode): F55F8.2
* Saccharomyces cerevisiae (budding yeast): MAK5
* Arabidopsis thaliana (thale cress): AT3G16840
* Rattus norvegicus (rat): Ddx24
* Danio rerio (zebrafish): ddx24
* Schizosaccharomyces pombe (fission yeast): mak5
* Oryza sativa japonica (Japanese rice): 4336370

## Cross-references
* COG: COG0513
* GO: 0003724

## References
* Ma J et al. The requirement of the DEAD-box protein DDX24 for the packaging of human immunodeficiency virus type 1 RNA. Virology 375:253-64 (2008) PMID:18289627
* Bernstein KA et al. Comprehensive mutational analysis of yeast DEXD/H box RNA helicases involved in large ribosomal subunit biogenesis. Mol Cell Biol 26:1195-208 (2006) PMID:16449635
* Zagulski M et al. Mak5p, which is required for the maintenance of the M1 dsRNA virus, is encoded by the yeast ORF YBR142w and is involved in the biogenesis of the 60S subunit of the ribosome. Mol Genet Genomics 270:216-24 (2003) PMID:13680366
